Candidate Homo sapiens genes, from OCR of the figure and alias matching: FLVCR1, PHB1, PRAC1, CDH3, KAT2B, LIG1, DECR1, CISH

Caption: PCA catabolic pathways in V. natriegens and other microorganisms. A Three distinct microbial pathways channel PCA into central carbon metabolism. B PCA degradation pathways across organisms (inspired by Wilkes et al. 2023): the 2,3-meta cleavage pathway in Bacillus sp. and Paenibacillus sp., the ortho-pathway in Pseudomonas putida, Pseudomonas umsongensis, and Rhodococcus jostii, and the 4,5-meta cleavage pathway in Sphingomonas paucimobilis, Comamonas testosteroni, and Vibrio natriegens. Faint enzymes are absent in V. natriegens; bold, coloured enzymes are genome-annotated. C Annotated 4,5-meta cleavage pathway for PCA catabolism in V. natriegens. Enzyme presence and reaction directionality are based on KEGG annotations
Paper: Mitigating protocatechuic acid toxicity in Vibrio natriegens enables poly-3-hydroxybutyrate production from an aromatic carbon source. Anna Faber, et al. Appl Microbiol Biotechnol. 2026 Apr 27;110(1). PMC13253662, F1
Pathway figure: PCA catabolic pathways in V
